Compound: Oleuropein aglycone
KEGG compound C21786

Properties
- Formula: C19H22O8
- Exact mass: 378.1315
- Mol weight: 378.37

Reactions
- Oleuropein + H2O <=> Oleuropein aglycone + D-Glucose (R11942, EC 3.2.1.206)

Cross-references
- CAS: 31773-95-2
- PubChem: 354339129
